Reaction: uracil (MNXM1368456) + H2O2 (MNXM732620) = 5,6-dihydrouracil (MNXM506) + O2 (MNXM735438)
Mass and charge balanced.

The same reaction in each source database:
- KEGG: 5,6-Dihydrouracil + Oxygen <=> Uracil + Hydrogen peroxide
- MetaCyc: dioxygen + 5,6-dihydrouracil => hydrogen peroxide + uracil
- Rhea: 5,6-dihydrouracil + O2 = uracil + H2O2

Names: 5,6-dihydrouracil:oxygen oxidoreductase; dihydrouracil oxidase
EC numbers: 1.3.3.7 (dihydrouracil oxidase)
Source identifiers: KEGG R00975, MetaCyc DIHYDROURACIL-OXIDASE-RXN, Rhea 12384
MetaNetX MNXR195626
